# NnrR regulon

Organism: Caulobacter segnis ATCC 21756
Source: RegPrecise 3
Regulator type: Transcription factor
Regulation mode: activator
Size: 4 genes in 4 operons
Method: comparative genomics reconstruction; positions are relative to the first gene's start codon

Regulated operons:
Operon norB
  Site: GGTTGCTCCCGAGCAACG at -92 (score 4.4)
  norB (Cseg_3031): Nitric-oxide reductase (EC 1.7.99.7), quinol-dependent
Operon COG3794
  Sites: GATTGTCGATCGACAAGG at -146 (score 3.6); GCTTGCTTTGGAGCAAGG at -92 (score 3.9)
  COG3794 (Cseg_3035): Pseudoazurin precursor
Operon nirK
  Sites: TTTTGCGCTGTCTCGAAC at -185 (score 3.9); GTTTGTCCATGCACAAAG at -83 (score 4.9)
  nirK (Cseg_3038): nitrite reductase, copper-containing protein
Operon dnrN
  Site: GTTCGAGACAGCGCAAAA at -153 (score 3.9)
  dnrN (Cseg_3039): regulator of cell morphogenesis and NO signaling

Biological process: Denitrification
Effector: Nitric oxide
Regulator family: CRP
Regulator locus tag: Cseg_3034
Regulog: NnrR - Caulobacterales
